Relations of Homo sapiens CYP11B2 in Recon X, through Pathway Commons
These relations were computed from reaction records, so a cited paper may support only one of the underlying steps.

CYP11B2 controls consumption of 11-deoxycorticosterone [PMID 1594605, 1741400, 2592361, 9177280, 9360501, 9625333 and 4 more].
CYP11B2 controls production of aldosterone [PMID 1741400, 2256920, 2592361, 12525251, 12783697, 15731365 and 4 more].